Pharmacological Approaches to Decelerate Aging: A Promising Path
Pharmacological Approaches to Decelerate Aging: A Promising Path. Bahareh Hassani, et al. Oxid Med Cell Longev. 2022;2022:4201533. PMC9293537, F5

Antiaging effects of metformin on different cellular pathways. The antiaging effects of metformin occur through several mechanisms. Metformin inhibits electron transport chain and mitochondrial complex 1 and can exert antiaging effects in the AMPK-dependent or AMPK-independent pathway. In the AMPK-independent path, it reduces ROS and AGEs. In the AMPK-dependent pathway, it activates PGC-1α and ULK1 and can also inhibit mTORC1. Metformin is also involved in antiaging effects by inhibiting the insulin/IGF1 signaling pathway. Other antiaging mechanisms of metformin include activating Nrf2 and inhibiting NF-κB, increasing noninflammatory cytokines, and decreasing inflammatory cytokines.

Text mining of the figure suggests these Homo sapiens genes: IRS1, TSC1, GPX7
Text mining of the figure suggests these Mus musculus genes: ras, Tsc1, Gpx7
